2,6-nonadienal
Homo sapiens, Comparative Toxicogenomics Database, MeSH C097196

Interactions in context:
- GNA15 protein results in increased susceptibility to 2,6-nonadienal (PMID 15598656)
- [GNA15 protein results in increased susceptibility to 2,6-nonadienal] which results in increased activity of OR1A1B protein (PMID 15598656)
